MNXR171293: reaction in the MetaNetX namespace

Reaction: AH2 (MNXM1105763) + demethylspheroidene (MNXM1371488) = 1-hydroxy-all-trans-1,2-dihydro-neurosporene (MNXM1364474) + A (MNXM35)
Not balanced or not checked.
Compounds:
- AH2 (MNXM1105763; chebi:17499), H4*, charge 0, SMILES [H][*]([H])([H])[H]
- demethylspheroidene (MNXM1371488; chebi:62505), C40H58O, charge 0, SMILES CC(C)=CCC/C(C)=C/CC/C(C)=C/C=C/C(C)=C/C=C/C=C(C)/C=C/C=C(C)/C=C/C=C(C)/C=C/CC(C)(C)O
- 1-hydroxy-all-trans-1,2-dihydro-neurosporene (MNXM1364474; chebi:138077), C40H60O, charge 0, SMILES CC(C)=CCC/C(C)=C/CC/C(C)=C/C=C/C(C)=C/C=C/C=C(C)/C=C/C=C(C)/C=C/C=C(\C)CCCC(C)(C)O
- A (MNXM35; chebi:13193), H4*, charge 0, SMILES [H][*]([H])([H])[H]

The same reaction in each source database:
- Rhea 59336: 1-hydroxy-all-trans-1,2-dihydro-neurosporene + A = demethylspheroidene + AH2
